NiaR regulon
Thermosipho africanus TCF52B, RegPrecise 3

Biological process: NAD biosynthesis
Effector: Niacin
Regulator family: NiaR
Regulator locus tag: THA_308
Regulog: NiaR - Thermotogales
Regulator type: Transcription factor
Regulation mode: repressor
Size: 2 genes in 1 operons
Method: comparative genomics reconstruction; positions are relative to the first gene's start codon

Regulated operons:
- niaR-niaP. Site: TTGACATCTGCTGTAAA at -46 (score 5.8). Genes: niaR (THA_308): NAD biosynthesis transcription regulator, HTH_11 family; niaP (THA_307): Niacin transporter NiaP.
